UDP-N-acetyl-alpha-D-glucosamine biosynthesis in Prochlorococcus marinus subsp. pastoris (strain CCMP1986 / NIES-2087 / MED4)

Class: Nucleotide-sugar biosynthesis

Sub-pathway: N-acetyl-alpha-D-glucosamine 1-phosphate from alpha-D-glucosamine 6-phosphate (route II)
Step 2 of 2: Bifunctional protein GlmU, gene glmU (PMM0611), UniProt Q7V274, EC 2.7.7.23, 2.3.1.157
  alpha-D-glucosamine 1-phosphate + acetyl-CoA = N-acetyl-alpha-D-glucosamine 1-phosphate + CoA + H(+) [RHEA:13725]
  N-acetyl-alpha-D-glucosamine 1-phosphate + UTP + H(+) = UDP-N-acetyl-alpha-D-glucosamine + diphosphate [RHEA:13509]
  Cofactors: Mg(2+)
  Location: Cytoplasm
  Function: Catalyzes the last two sequential reactions in the de novo biosynthetic pathway for UDP-N-acetylglucosamine (UDP-GlcNAc). The C-terminal domain catalyzes the transfer of acetyl group from acetyl coenzyme A to glucosamine-1-phosphate (GlcN-1-P) to produce N-acetylglucosamine-1-phosphate (GlcNAc-1-P), which is converted into UDP-GlcNAc by the transfer of uridine 5-monophosphate (from uridine 5-triphosphate), a reaction catalyzed by the N-terminal domain.
  Evidence for the pathway: by sequence model

Sub-pathway: UDP-N-acetyl-alpha-D-glucosamine from N-acetyl-alpha-D-glucosamine 1-phosphate
Step 1 of 1: Bifunctional protein GlmU, gene glmU (PMM0611), UniProt Q7V274, EC 2.7.7.23, 2.3.1.157
  alpha-D-glucosamine 1-phosphate + acetyl-CoA = N-acetyl-alpha-D-glucosamine 1-phosphate + CoA + H(+) [RHEA:13725]
  N-acetyl-alpha-D-glucosamine 1-phosphate + UTP + H(+) = UDP-N-acetyl-alpha-D-glucosamine + diphosphate [RHEA:13509]
  Cofactors: Mg(2+)
  Location: Cytoplasm
  Function: Catalyzes the last two sequential reactions in the de novo biosynthetic pathway for UDP-N-acetylglucosamine (UDP-GlcNAc). The C-terminal domain catalyzes the transfer of acetyl group from acetyl coenzyme A to glucosamine-1-phosphate (GlcN-1-P) to produce N-acetylglucosamine-1-phosphate (GlcNAc-1-P), which is converted into UDP-GlcNAc by the transfer of uridine 5-monophosphate (from uridine 5-triphosphate), a reaction catalyzed by the N-terminal domain.
  Evidence for the pathway: by sequence model
